# FAM111A
Organism: Homo sapiens

Complexes listed under this subunit:
FAM111A x4 [PDB; PDB:8s9l, PDB:8s9k]